Reaction: trans-zeatin (MNXM1371472) + beta-D-ribopyranose (MNXM732914) = 9-ribosyl-trans-zeatin (MNXM2871) + H2O (WATER)
Mass and charge balanced.
Compounds:
- trans-zeatin (MNXM1371472; chebi:16522), C10H13N5O, charge 0, SMILES C/C(=C\CNC1=NC=NC2=C1N=CN2)CO
- beta-D-ribopyranose (MNXM732914; chebi:27476), C5H10O5, charge 0, SMILES O[C@@H]1[C@H](O)[C@H](O)CO[C@H]1O
- 9-ribosyl-trans-zeatin (MNXM2871; chebi:71693), C15H21N5O5, charge 0, SMILES C/C(=C\CNC1=NC=NC2=C1N=CN2[C@@H]1O[C@H](CO)[C@@H](O)[C@H]1O)CO
- H2O (WATER; mnx:WATER), H2O, charge 0, SMILES [H]O[H]

The same reaction in each source database:
- ModelSEED: H2O + trans-Zeatin riboside = Zeatin + Ribose

Names: RXN-4318; reac_771

Source identifiers: ModelSEED rxn30840
MetaNetX MNXR179457
